A human signalling or metabolic network element (an asterisk marks a variant)

## Definition
GABA(extracellular) -- GAT2/3 -> GABA(cyto) -- ABAT -> Succinate -> Glutamate -- GLUL -> Glutamine(cyto) -- SNAT3/5 -> Glutamine(extracellular)

## Steps
(1) GABA(extracellular) (4-Aminobutanoate) is converted or moved to GABA(cyto) (4-Aminobutanoate) by GAT2/3 (SLC6A13, SLC6A11).
(2) GABA(cyto) is converted or moved to Succinate by ABAT.
(3) Succinate leads to Glutamate (L-Glutamate).
(4) Glutamate is converted or moved to Glutamine(cyto) (L-Glutamine) by GLUL.
(5) Glutamine(cyto) is converted or moved to Glutamine(extracellular) (L-Glutamine) by SNAT3/5 (SLC38A3, SLC38A5).

## Metabolites
* 4-Aminobutanoate (C00334)
* Succinate (C00042)
* L-Glutamate (C00025)
* L-Glutamine (C00064)

## Genes
* SLC6A13; solute carrier family 6 member 13 (GeneID 6540)
* SLC6A11; solute carrier family 6 member 11 (GeneID 6538)
* ABAT; 4-aminobutyrate aminotransferase (GeneID 18)
* GLUL; glutamate-ammonia ligase (GeneID 2752)
* SLC38A3; solute carrier family 38 member 3 (GeneID 10991)
* SLC38A5; solute carrier family 38 member 5 (GeneID 92745)

Name of this network: GABA metabolism and transport in glia
KEGG network element N01892, Homo sapiens
Type: Reference

## Network maps
* Neuroactive ligand signaling (nt06544)

## Pathways
* GABAergic synapse (hsa04727)

## References
* Bak LK et al. The glutamate/GABA-glutamine cycle: aspects of transport, neurotransmitter homeostasis and ammonia transfer. J Neurochem 98:641-53 (2006) doi:10.1111/j.1471-4159.2006.03913.x
* Didiasova M et al. Succinic Semialdehyde Dehydrogenase Deficiency: An Update. Cells 9:cells9020477 (2020) doi:10.3390/cells9020477
* Brambilla P et al. GABAergic dysfunction in mood disorders. Mol Psychiatry 8:721-37, 715 (2003) doi:10.1038/sj.mp.4001362
